Target: RRM2
Organism: Homo sapiens
Identifier: P31350
Protein name: Ribonucleoside-diphosphate reductase subunit M2

Regulation collected from pathway and interaction resources:
CDK1 (Cyclin-dependent kinase 1) activates (majority of sources) or inhibits RRM2 [HPRD, HPRD-phos, PhosphoPoint, PhosphoSite, SIGNOR, SPIKE, Sparser, iPTMnet, phosphoELM; PMID 17924679, 18669648, 18767875, 19413330, 19415658, 19664995, 20058876, 9990288, 16964243, 17693683, 22632967, 35021095]
CDK2 (Cyclin-dependent kinase 2) acts on RRM2 [HPRD, PhosphoSite, iPTMnet, phosphoELM; PMID 22632967, 26602815]
E2F3 (Transcription factor E2F3) activates RRM2 [ACSN, Wang; PMID 10733529, 1501447]
TP53 (Cellular tumor antigen p53) activates RRM2 [DIP, HPRD, SPIKE, Wang; PMID 12615712, 16713569]
Signalling regulators without a cited paper, each activates RRM2: TFDP1, TFDP2, TFE3 [Wang]
E2F4 (Transcription factor E2F4) represses transcription of RRM2 [ENCODE-proximal, HTRIdb, PAZAR, ReMap, TFactS, DoRothEA confidence B; PMID 14688249, 17531812]
AR (Androgen receptor) regulates transcription of RRM2 [HTRIdb; PMID 20610535]
CREB1 (Cyclic AMP-responsive element-binding protein 1) induces transcription of RRM2 [ExTRI, NTNU.Curated; PMID 11978967]
E2F1 (Transcription factor E2F1) induces transcription of RRM2 [ARACNe-GTEx, ENCODE-proximal, PAZAR, TRRUST, DoRothEA confidence A; PMID 19416980]
FOXP3 (Forkhead box protein P3) regulates transcription of RRM2 [HTRIdb; PMID 20554955]
POU2F1 (POU domain, class 2, transcription factor 1) induces transcription of RRM2 [ExTRI, NTNU.Curated; PMID 11978967]
SP1 (Transcription factor Sp1) induces transcription of RRM2 [ExTRI, NTNU.Curated; PMID 11978967]
SRSF2 (Serine/arginine-rich splicing factor 2) induces transcription of RRM2 [IntAct; PMID 23663783]
TFAP2A (Transcription factor AP-2-alpha) induces transcription of RRM2 [ExTRI, NTNU.Curated; PMID 11978967]
hsa-let-7a targets the mRNA of RRM2 [miRTarBase; PMID 23335963, 37596700]
hsa-miR-30b-5p targets the mRNA of RRM2 [miRTarBase; PMID 34096637]
hsa-miR-582-3p targets the mRNA of RRM2 [miRTarBase; PMID 35609318]
Small molecules without a cited paper, each acts on RRM2: 119182, 20279, 3657, 60750, 6253, 657237 [CancerDrugsDB]
Phosphorylation at Ser20 by CDK1 [HPRD, KEA, PhosphoSite, SIGNOR, phosphoELM; PMID 17924679, 18669648, 18767875, 19413330, 19415658, 19664995, 20058876, 9990288, 16964243]; CDK2 [PhosphoSite]
Phosphorylation at Thr33 by CDK1 [PhosphoSite, SIGNOR, Sparser; PMID 22632967, 35021095]; CDK2 [PhosphoSite]
Phosphorylation at Ser80 by CDK1 [HPRD, PhosphoSite, phosphoELM]; CDK2 [HPRD, PhosphoSite, phosphoELM]
Binding partners, no direction known: CDH1 [HPRD, SPIKE; PMID 12655059]; FZR1 [HINT, IntAct; PMID 22632967, 33961781]; RRM1 [DIP, HINT, HPRD, IntAct, Lit-BM-17, SPIKE; PMID 12615712, 17726094, 21336276, 11781084, 20159953, 22632967, 33961781, 14583450, 16189514]; RRM2 [DIP, HINT; PMID 17726094]

Intercellular roles and location: intracellular, receptor, transmembrane